An enzyme

Reaction
- (6R)-2-acetyl-6-(3-acetyl-2,4,6-trihydroxy-5-methylphenyl)-3-hydroxy-6-methyl-2,4-cyclohexadien-1-one + NAD+ = (S)-usnate + NADH + H+

Reactions in KEGG
- (-)-Usnic acid + NADH + H+ <=> (6R)-2-Acetyl-6-(3-acetyl-2,4,6-trihydroxy-5-methylphenyl)-3-hydroxy-6-methyl-2,4-cyclohexadien-1-one + NAD+ (R07345)

Substrates
- (6R)-2-acetyl-6-(3-acetyl-2,4,6-trihydroxy-5-methylphenyl)-3-hydroxy-6-methyl-2,4-cyclohexadien-1-one; NAD+

Products
- (S)-usnate; NADH; H+

The enzyme described above: (S)-usnate reductase
EC 1.1.1.199
Class: Oxidoreductases > Acting on the CH-OH group of donors > With NAD+ or NADP+ as acceptor
Systematic name: reduced-(S)-usnate:NAD+ oxidoreductase (ether-bond-forming)
Also called: L-usnic acid dehydrogenase

History
- EC 1.1.1.199 created 1984

References
- Estevez MP et al. Purification and properties of a new enzyme from Evernia prunastri, which reduces L-usnic acid. Z Naturforsch C: Biosci 36:35-39 (1981)
